A compound

Properties
* Formula: C17H19N4O8P
* Exact mass: 438.0941
* Mol weight: 438.33

Reactions
* FAD <=> AMP + this compound (R07636, EC 4.6.1.15)

The compound described above: Riboflavin cyclic-4',5'-phosphate
KEGG compound C16071

Cross-references
* PubChem: 47205381
* ChEBI: 15045
* J-GLOBAL: J950.408G
